Organism: Mus musculus
Assembly: Heterodimer

Components:
1. Cdk9 (Cyclin-dependent kinase 9, UniProt Q99J95), 1 copy
2. Ccnt1 (Cyclin-T1, UniProt Q9QWV9), 1 copy

Antagonists: 7SK snRNA (RNAcentral:URS00000C059D)
EC: 2.7.11.22, 2.7.11.23
Rhea reactions: RHEA:10216, RHEA:17989, RHEA:46608
Evidence: biological system reconstruction evidence based on orthology evidence used in manual assertion (ECO:0005544)
References: PMID 10733565, PMID 24050178, PMID 18513937, PMID 12494448, PMID 10866664, PMID 16109376, PMID 18566585, PMID 9499409

Complex: Positive transcription elongation factor B, CDK9-cyclinT1 complex
Complex Portal accession: CPX-230
Also called: Tat-associated kinase complex; TAK complex; P-TEFb complex

A serine kinase complex that phosphorylates elongation pausing factors (e.g. DSIF - DRB sensitivity-inducing factor and NELF - negative elongation factor) and Ser-2 and Ser-5 of RNA polymerase II (RNA Pol II) heptapeptide repeat, thus positively regulating productive mRNA elongation through the gene body after promoter-proximal pausing of RNA Pol II. Involved in cotranscriptional histone modification, mRNA processing and mRNA export.

Properties: Cyclin T1 and CDK9 are considerably rotated compared to cell cycle CDK/cyclin complexes. Although expression P-TEFb complex is ubiquitous, the expression of isoforms of cyclin-T1 are partially cell type specific.

Gene Ontology: RNA polymerase II carboxy-terminal domain kinase activity (GO:0008353); RNA polymerase II-specific DNA-binding transcription factor binding (GO:0061629); positive regulation of transcription elongation from RNA polymerase II promoter (GO:0032968); snRNA binding (GO:0017069); positive transcription elongation factor complex b (GO:0008024); nucleus (GO:0005634); cyclin-dependent protein serine/threonine kinase activity (GO:0004693)